Reaction: H2O + Guanosine 3'-diphosphate 5'-triphosphate <-> Phosphate + Guanosine 3',5'-bis(diphosphate) (SABIO-RK)